2-arachidonoylglycerol biosynthesis

Organisms with evidence: Homo sapiens
Source: MetaCyc
The source copy stores no step order; order and directions below are inferred from shared metabolites.

Identifier: PWY-8052
Pathway class: Nitrogen-Containing Secondary Compound Biosynthesis
Expected taxonomic range: Metazoa

Steps:
1. a 1-acyl-2-arachidonoyl-sn-glycero-3-phospho-D-myo-inositol 4,5-bisphosphate + H2O => 2-arachidonoyl-lysophosphatidylinositol + a fatty acid + H+ (EC 3.1.1.118; RXN-20521)
   enzyme: 2-arachinodinoyl-phosphatidylinositol sn-1 afylhydrolase [Homo sapiens], encoded by DDHD1 (Q8NEL9); located in cytoplasm
2. 2-arachidonoyl-lysophosphatidylinositol + H2O => 2-arachidonoylglycerol + D-myo-inositol (1,4,5)-trisphosphate + H+ (EC 3.1.4.11; RXN-20519)
   enzyme: 2-arachidonoyl-1-phosphatidylinositol-4,5-bisphosphate phosphodiesterase [Homo sapiens], encoded by PLCB2 (Q00722)
   enzyme: 2-arachidonoyl-1-lysophosphatidylinositol-4,5-bisphosphate phosphodiesterase [Homo sapiens], encoded by PLCB1 (Q9NQ66); located in nuclear membrane, nuclear lumen, cytoplasm, nucleus
3. a 1-acyl-2-arachidonoyl-sn-glycero-3-phospho-D-myo-inositol 4,5-bisphosphate + H2O => an 1-acyl-2-arachidonoyl-sn-glycerol + D-myo-inositol (1,4,5)-trisphosphate + H+ (EC 3.1.4.11; RXN-20523)
   enzyme: 2-arachidonoyl-1-hosphatidylinositol-4,5-bisphosphate phosphodiesterase [Homo sapiens], encoded by PLCB1 (Q9NQ66); located in nuclear membrane, nuclear lumen, cytoplasm, nucleus
4. a 1-acyl-2-arachidonoyl-sn-glycerol 3-phosphate + H2O => an 1-acyl-2-arachidonoyl-sn-glycerol + phosphate (EC 3.1.3.4; RXN-20535)
   enzyme: phosphatidate phosphatase (phospholipid phosphatase 4), gene not recorded
5. a 1-acyl-2-arachidonoyl-phosphatidylcholine + H2O => an 1-acyl-2-arachidonoyl-sn-glycerol + phosphocholine + H+ (EC 3.1.4.3; RXN-20534)
   enzyme: phosphatidylcholine phosphohydrolase (phosphatidylcholine-specific phospholipase C), gene not recorded
6. an 1-acyl-2-arachidonoyl-sn-glycerol + H2O => 2-arachidonoylglycerol + a fatty acid + H+ (EC 3.1.1.116; RXN-20522)
   enzyme: 2-arachidonoyl-diacylglycerol sn-1 acylhydrolase [Homo sapiens], encoded by DAGLB (Q8NCG7); activated by glutathione, Ca2+; inhibited by Hg2+; located in plasma membrane (sensu Animalia), nucleus
   enzyme: 2-arachidonoyl-diacylglycerol sn-1 acylhydrolase [Homo sapiens], encoded by DAGLA (Q9Y4D2); activated by Ca2+, glutathione; inhibited by p-hydroxymercuribenzoate, Hg2+; located in plasma membrane (sensu Animalia), flagellum
   follows step 3, 4
7. 2-arachidonoyl-sn-glycerol 3-phosphate + H2O => 2-arachidonoylglycerol + phosphate (EC 3.1.3.-; RXN-20529)
   no enzyme is linked to this step in the database

Genes (5): DDHD1, PLCB2, PLCB1, DAGLB, DAGLA
